Organism: Bradyrhizobium sp. (strain ORS 278)

Member: Phosphomethylpyrimidine synthase, gene thiC (BRADO5713), UniProt A4YZQ6, EC 4.1.99.17
  5-amino-1-(5-phospho-beta-D-ribosyl)imidazole + S-adenosyl-L-methionine = 4-amino-2-methyl-5-(phosphooxymethyl)pyrimidine + CO + 5'-deoxyadenosine + formate + L-methionine + 3 H(+) [RHEA:24840]
  Cofactors: [4Fe-4S] cluster
  Function: Catalyzes the synthesis of the hydroxymethylpyrimidine phosphate (HMP-P) moiety of thiamine from aminoimidazole ribotide (AIR) in a radical S-adenosyl-L-methionine (SAM)-dependent reaction.
  Evidence for the pathway: by sequence model
Member: Thiazole synthase, gene thiG (BRADO5711), UniProt A4YZQ4, EC 2.8.1.10
  [ThiS sulfur-carrier protein]-C-terminal-Gly-aminoethanethioate + 2-iminoacetate + 1-deoxy-D-xylulose 5-phosphate = [ThiS sulfur-carrier protein]-C-terminal Gly-Gly + 2-[(2R,5Z)-2-carboxy-4-methylthiazol-5(2H)-ylidene]ethyl phosphate + 2 H2O + H(+) [RHEA:26297]
  Location: Cytoplasm
  Function: Catalyzes the rearrangement of 1-deoxy-D-xylulose 5-phosphate (DXP) to produce the thiazole phosphate moiety of thiamine. Sulfur is provided by the thiocarboxylate moiety of the carrier protein ThiS. In vitro, sulfur can be provided by H(2)S.
  Evidence for the pathway: by sequence model

Pathway: thiamine diphosphate biosynthesis (cofactor biosynthesis) in Bradyrhizobium sp. (strain ORS 278).
